Organism: Leptospira borgpetersenii serovar Hardjo-bovis (strain JB197)

Member: D-alanine--D-alanine ligase, gene ddl (LBJ_1946), UniProt Q04RK6, EC 6.3.2.4
  2 D-alanine + ATP = D-alanyl-D-alanine + ADP + phosphate + H(+) [RHEA:11224]
  Cofactors: Mg(2+), Mn(2+)
  Location: Cytoplasm
  Function: Cell wall formation.
  Evidence for the pathway: by sequence model
Member: Phospho-N-acetylmuramoyl-pentapeptide-transferase, gene mraY (LBJ_0478), UniProt Q04V92, EC 2.7.8.13
  UDP-N-acetyl-alpha-D-muramoyl-L-alanyl-gamma-D-glutamyl-meso-2,6-diaminopimeloyl-D-alanyl-D-alanine + di-trans,octa-cis-undecaprenyl phosphate = di-trans,octa-cis-undecaprenyl diphospho-N-acetyl-alpha-D-muramoyl-L-alanyl-D-glutamyl-meso-2,6-diaminopimeloyl-D-alanyl-D-alanine + UMP [RHEA:28386]
  Cofactors: Mg(2+)
  Location: Cell inner membrane; Multi-pass membrane protein
  Function: Catalyzes the initial step of the lipid cycle reactions in the biosynthesis of the cell wall peptidoglycan: transfers peptidoglycan precursor phospho-MurNAc-pentapeptide from UDP-MurNAc-pentapeptide onto the lipid carrier undecaprenyl phosphate, yielding undecaprenyl-pyrophosphoryl-MurNAc-pentapeptide, known as lipid I.
  Evidence for the pathway: by sequence model
Member: UDP-N-acetylenolpyruvoylglucosamine reductase, gene murB (LBJ_0387), UniProt Q04VG7, EC 1.3.1.98
  UDP-N-acetyl-alpha-D-muramate + NADP(+) = UDP-N-acetyl-3-O-(1-carboxyvinyl)-alpha-D-glucosamine + NADPH + H(+) [RHEA:12248]
  Cofactors: FAD
  Location: Cytoplasm
  Function: Cell wall formation.
  Evidence for the pathway: by sequence model
Member: UDP-N-acetylmuramoylalanine--D-glutamate ligase, gene murD (LBJ_0789), UniProt Q04UG6, EC 6.3.2.9
  UDP-N-acetyl-alpha-D-muramoyl-L-alanine + D-glutamate + ATP = UDP-N-acetyl-alpha-D-muramoyl-L-alanyl-D-glutamate + ADP + phosphate + H(+) [RHEA:16429]
  Location: Cytoplasm
  Evidence for the pathway: by sequence model
Member: UDP-N-acetylmuramoyl-L-alanyl-D-glutamate--2,6-diaminopimelate ligase, gene murE (LBJ_0479), UniProt Q04V91, EC 6.3.2.13
  UDP-N-acetyl-alpha-D-muramoyl-L-alanyl-D-glutamate + meso-2,6-diaminopimelate + ATP = UDP-N-acetyl-alpha-D-muramoyl-L-alanyl-gamma-D-glutamyl-meso-2,6-diaminopimelate + ADP + phosphate + H(+) [RHEA:23676]
  Cofactors: Mg(2+)
  Location: Cytoplasm
  Evidence for the pathway: by sequence model
Member: UDP-N-acetylglucosamine--N-acetylmuramyl-(pentapeptide) pyrophosphoryl-undecaprenol N-acetylglucosamine transferase, gene murG (LBJ_0476), UniProt Q04V94, EC 2.4.1.227
  di-trans,octa-cis-undecaprenyl diphospho-N-acetyl-alpha-D-muramoyl-L-alanyl-D-glutamyl-meso-2,6-diaminopimeloyl-D-alanyl-D-alanine + UDP-N-acetyl-alpha-D-glucosamine = di-trans,octa-cis-undecaprenyl diphospho-[N-acetyl-alpha-D-glucosaminyl-(1->4)]-N-acetyl-alpha-D-muramoyl-L-alanyl-D-glutamyl-meso-2,6-diaminopimeloyl-D-alanyl-D-alanine + UDP + H(+) [RHEA:31227]
  Location: Cell inner membrane; Peripheral membrane protein; Cytoplasmic side
  Function: Cell wall formation. Catalyzes the transfer of a GlcNAc subunit on undecaprenyl-pyrophosphoryl-MurNAc-pentapeptide (lipid intermediate I) to form undecaprenyl-pyrophosphoryl-MurNAc-(pentapeptide)GlcNAc (lipid intermediate II).
  Evidence for the pathway: by sequence model
Member: Glutamate racemase, gene murI (LBJ_2292), UniProt Q04QQ5, EC 5.1.1.3
  L-glutamate = D-glutamate [RHEA:12813]
  Function: Provides the (R)-glutamate required for cell wall biosynthesis.
  Evidence for the pathway: by sequence model

Pathway: peptidoglycan biosynthesis (cell wall biogenesis) in Leptospira borgpetersenii serovar Hardjo-bovis (strain JB197).
